Regulon: YtrA regulon
Species: Lactobacillus delbrueckii subsp. bulgaricus ATCC BAA-365
Database: RegPrecise 3
Biological process: Hypothetical ABC transporter
Regulator family: GntR/Others
Regulator locus tag: LBUL_1589
Regulog: YtrA - Lactobacillaceae
Regulator type: Transcription factor
Regulation mode: repressor
Size: 2 genes in 1 operons
Method: comparative genomics reconstruction; positions are relative to the first gene's start codon

Regulated operons:
Operon ytrA-ytrB
  Site: GTGTACTAGAATAAATAGTACAG at -50 (score 6.7)
  ytrA (LBUL_1589): Predicted transcriptional regulator, GntR family
  ytrB (LBUL_1588): Predicted ABC transporter, ATP-binding protein
